Data on one enzyme class from the literature (BRENDA)

Substrates and products:
- MtvA shows no activity in the vanillate- or dicamba-dependent methylation of cob(I)alamin, reaction of EC 2.1.1.382; Moorella thermoacetica [Naidu 2001]
- [methyl-Co(III) methoxylated-aromatic-compound-specific corrinoid protein MtvC] + tetrahydrofolate -> N5-methyltetrahydrofolate + [Co(I) methoxylated-aromatic-compound-specific corrinoid protein MtvC]; Moorella thermoacetica [Naidu 2001]

Metals and ions:
- no stimulation by Zn2+ up to 4 mM; Moorella thermoacetica [Naidu 2001]

KM:
- 0.23 mM for tetrahydrofolate (pH 6.6, 55°C); Moorella thermoacetica [Naidu 2001]

Function:
- physiological function (MtvA is part of an inducible three-component aromatic O-demethylase system. MtvA catalyzes transmethylation from MtvC to tetrahydrofolate, forming methyltetrahydrofolate. All three protein components are required for O-demethylase activity); Moorella thermoacetica [Naidu 2001]

Subunits:
- dimer (2 29500, SDS-PAGE); Moorella thermoacetica [Naidu 2001]

Molecular weight:
- 48000 Da (gel filtration); Moorella thermoacetica [Naidu 2001]

Enzyme: EC 2.1.1.385: [methyl-Co(III) methoxylated-aromatic-compound-specific corrinoid protein]—tetrahydrofolate methyltransferase.
Synonyms: Moth_0385, mtvA, OdmA, vanillate specific O-demethylase corrinoid protein
KEGG pathways: One carbon pool by folate
MetaCyc pathways: methoxylated aromatic compound degradation I
Protein:
- Moorella thermoacetica [Naidu 2001]
Names used:
- mtvA; Moorella thermoacetica [Naidu 2001]

References:
[Naidu 2001] Naidu, D.; Ragsdale, S. Characterization of a three-component vanillate O-demethylase from Moorella thermoacetica (2001), J. Bacteriol., 183, 3276-3281 .